A human signalling or metabolic network element (an asterisk marks a variant)

## Definition
(P4,MPA) -> (PGR+SRC) -> PI3K -> PIP3 -> AKT

## Steps
1. (P4,MPA) (Progesterone, Medroxyprogesterone acetate) activates (PGR+SRC).
2. (PGR+SRC) activates PI3K (PIK3CA, PIK3CB, PIK3CD).
3. PI3K leads to PIP3 (Phosphatidylinositol-3, 4, 5-trisphosphate).
4. PIP3 activates AKT (AKT1, AKT2, AKT3).

## Perturbants
  C00410 (P4)  Progesterone
  C08150 (MPA)  Medroxyprogesterone acetate

## Metabolites
  Phosphatidylinositol-3,4,5-trisphosphate (C05981)

## Genes
  PGR; progesterone receptor (GeneID 5241)
  SRC; SRC proto-oncogene, non-receptor tyrosine kinase (GeneID 6714)
  PIK3CA; phosphatidylinositol-4,5-bisphosphate 3-kinase catalytic subunit alpha (GeneID 5290)
  PIK3CB; phosphatidylinositol-4,5-bisphosphate 3-kinase catalytic subunit beta (GeneID 5291)
  PIK3CD; phosphatidylinositol-4,5-bisphosphate 3-kinase catalytic subunit delta (GeneID 5293)
  AKT1; AKT serine/threonine kinase 1 (GeneID 207)
  AKT2; AKT serine/threonine kinase 2 (GeneID 208)
  AKT3; AKT serine/threonine kinase 3 (GeneID 10000)

The network described above: P4/MPA to PR-PI3K signaling pathway
KEGG network element N01359, Homo sapiens
Type: Env factor

## Network maps
  PI3K signaling (cancer) (nt06214)

## Pathways
  Chemical carcinogenesis - receptor activation (hsa05207)

## Diseases
  Breast cancer (H00031)

## References
  Fu XD et al. Extra-nuclear signaling of progesterone receptor to breast cancer cell movement and invasion through the actin cytoskeleton. PLoS One 3:e2790 (2008) doi:10.1371/journal.pone.0002790
  Fu XD et al. Progesterone receptor enhances breast cancer cell motility and invasion via extranuclear activation of focal adhesion kinase. Endocr Relat Cancer 17:431-43 (2010) doi:10.1677/ERC-09-0258
  Wang HC and Lee WS. Molecular mechanisms underlying progesterone-enhanced breast cancer cell migration. Sci Rep 6:31509 (2016) doi:10.1038/srep31509
